PBK (Homo sapiens): relations recorded in Comparative Toxicogenomics Database
Pathway Commons computed the links between genes from records about chemicals. Many just mean that two genes share a chemical or a treatment in the cited papers.

PBK has its expression controlled by NOG [PMID 27188386].
PBK has its state changed by OGA.
PBK is affected by 17beta-estradiol [PMID 16474171, 18310284, 19167446, 20106945]; 2,3,7,8-tetrachlorodibenzodioxine [PMID 21802500, 32109520, 34747641]; 2,3-dimethoxynaphthalene-1,4-dione [PMID 19031421]; 2-methylcholine [PMID 21179406]; 2-palmitoylglycerol [PMID 37199045]; Copper [PMID 20971185]; Dasatinib [PMID 20579391]; Delta(9)-tetrahydrocannabinol [PMID 32272438]; Enterolactone [PMID 19167446]; FR900359 [PMID 37730182]; N(alpha)-methyl-L-tryptophan [PMID 31054353]; N-Nitrosopyrrolidine [PMID 32234424]; Resveratrol [PMID 15767336, 18089832, 19167446]; S-(1,2-dichlorovinyl)-L-cysteine [PMID 35811015]; acrylamide [PMID 32763439]; aflatoxin B1 [PMID 20106945, 27153756]; aflatoxin M1 [PMID 30928695]; all-trans-retinoic acid [PMID 33167477]; antimycin A [PMID 33512557]; aristolochic acid A [PMID 33212167]; atrazine [PMID 22378314, 22982499]; azathioprine [PMID 22623647]; benzo[a]pyrene [PMID 17942131, 19770486, 20064835, 21632981, 21802500, 27901495]; benzo[a]pyrene diol epoxide I [PMID 20382639]; bicalutamide [PMID 15638997].
PBK is affected by bis(2-chloroethyl) sulfide [PMID 25102026]; bisphenol A [PMID 16474171, 19490990, 21786754, 25181051, 29275510, 30903817 and 2 more]; cadmium atom [PMID 19031421]; caffeine [PMID 35688186]; calcitriol [PMID 21592394]; cisplatin [PMID 21858171, 27594783]; cobalt dichloride [PMID 19376846]; copper(II) sulfate [PMID 19549813]; coumarin [PMID 35688186]; coumestrol [PMID 19167446]; cyclosporin A [PMID 17942131, 20106945, 21632981, 25562108]; deguelin [PMID 33512557]; diallyl trisulfide [PMID 34995734]; dibutyl phthalate [PMID 17361019, 21266533, 28973377]; dicrotophos [PMID 28302478]; dioxygen [PMID 26516004]; dorsomorphin [PMID 27188386]; doxorubicin [PMID 30031762]; enzyme inhibitor [PMID 23301498]; folic acid [PMID 24657277]; genistein [PMID 16474171, 18847459]; ivermectin [PMID 32959892]; kojic acid [PMID 16595896]; leflunomide [PMID 28988120]; lipopolysaccharide [PMID 28070326, 35811015].
PBK is affected by lucanthone [PMID 21148553]; methamphetamine [PMID 25290377, 28341135]; methotrexate [PMID 24657277]; methylparaben [PMID 31745603]; nickel atom [PMID 19031421, 25583101]; palbociclib [PMID 22869556]; paracetamol [PMID 17942131, 29067470]; perfluorononanoic acid [PMID 32588087]; perfluorooctanoic acid [PMID 36326898]; phenethyl isothiocyanate [PMID 26678675]; phorbol 13-acetate 12-myristate [PMID 19031421]; phytoestrogen [PMID 18310284]; picoxystrobin [PMID 33512557]; piroxicam [PMID 21858171]; polychlorobiphenyl [PMID 16474171]; progesterone [PMID 18070364, 21795739]; propanal [PMID 26079696]; quercetin [PMID 21632981]; sodium arsenite [PMID 29301061, 30528433, 33939924]; sunitinib [PMID 31533062]; testosterone [PMID 21592394]; tetrachloroethene [PMID 19031421]; trichostatin A [PMID 24935251]; triclosan [PMID 30510588]; troglitazone [PMID 19140230].
PBK is affected by valproic acid [PMID 23179753, 25979313, 26272509, 27188386]; zoledronic acid [PMID 24714768].
PBK is in a complex with CAPRIN1.